# Tarm1
Organism: Mus musculus
Protein name: T-cell-interacting, activating receptor on myeloid cells protein 1

Ligands in cell-cell communication lists:
- Btn1a1 (Butyrophilin subfamily 1 member A1): listed by LIANA mouse consensus